Candidate Homo sapiens genes, from OCR of the figure and alias matching: DAP, SELL, KIN, BAS

Caption: Crosstalk events between the pathways are depicted in grey. Unknown mechanisms are represented by dashed lines.
Paper: A novel yeast hybrid modeling framework integrating Boolean and enzyme-constrained networks enables exploration of the interplay between signaling and metabolism. Linnea Österberg, et al. PLoS Comput Biol. 2021 Apr;17(4):e1008891. PMC8059808, F2
Pathway figure: Boolean module is a dynamic module including Snf1, PKA, and TOR pathway as well as crosstalk between them
